AMP biosynthesis via de novo pathway in Paracoccus denitrificans (strain Pd 1222)

Class: Purine metabolism

Sub-pathway: AMP from IMP
Step 1 of 2: Adenylosuccinate synthetase, gene purA (Pden_0603), UniProt A1AZM1, EC 6.3.4.4
  IMP + L-aspartate + GTP = N(6)-(1,2-dicarboxyethyl)-AMP + GDP + phosphate + 2 H(+) [RHEA:15753]
  Cofactors: Mg(2+)
  Location: Cytoplasm
  Function: Plays an important role in the de novo pathway of purine nucleotide biosynthesis. Catalyzes the first committed step in the biosynthesis of AMP from IMP.
  Evidence for the pathway: by sequence model
